C1b-C1x:O2b+*-*+C1y:C2b-C1y; C1b-C2x:*-*:C1b+C2c-C1x+C2y; C2b-C1x:*-*:C1b+C2c-C1x+C1z; C2b-C1y:*-C1x:C1b+C2c-C1x+C1z; C2b-C1y:*-C1z:C1b+C2c-C1x+C2y; C2b-C2y:*-C1z:C1b+C2c-C1x+C2y; C2c-C1z:*-C1y:C1a+C1b+C2b-C1a+C1x+C1x; C2c-C1z:*-C2y:C1a+C1a+C2b-C1a+C1a+C1y
KEGG reaction class RC01567 (atom-type changes at the reaction centre, the different atoms and the matched atoms)

[Substrate-product pairs]
* Geranylgeranyl diphosphate / Taxa-4(5),11(12)-diene

[Reactions]
* Geranylgeranyl diphosphate <=> Taxa-4(5),11(12)-diene + Diphosphate (R06305)

[Pathways]
* Diterpenoid biosynthesis (rn00904)
* Metabolic pathways (rn01100)
* Biosynthesis of secondary metabolites (rn01110)

[Orthologs]
* taxadiene synthase [EC:4.2.3.17] (K12921)
